Ligand: adm-4
Organism: Caenorhabditis elegans
Protein name: Disintegrin and metalloproteinase domain-containing protein 17 homolog

Receptors in cell-cell communication lists:
- lin-12 (Protein lin-12): listed by Armingol 2022; Notch signaling; membrane-bound; ADAM17 to Notch; literature supported